Pathway: peptidoglycan biosynthesis
Organism: Listeria innocua serovar 6a (strain ATCC BAA-680 / CLIP 11262)

Class: Cell wall biogenesis

Member: D-alanine--D-alanine ligase, gene ddl (lin0848), UniProt Q92DG5, EC 6.3.2.4
  2 D-alanine + ATP = D-alanyl-D-alanine + ADP + phosphate + H(+) [RHEA:11224]
  Cofactors: Mg(2+), Mn(2+)
  Location: Cytoplasm
  Function: Cell wall formation.
  Evidence for the pathway: by sequence model
Member: Phospho-N-acetylmuramoyl-pentapeptide-transferase, gene mraY (lin2143), UniProt Q929Y0, EC 2.7.8.13
  UDP-N-acetyl-alpha-D-muramoyl-L-alanyl-gamma-D-glutamyl-meso-2,6-diaminopimeloyl-D-alanyl-D-alanine + di-trans,octa-cis-undecaprenyl phosphate = di-trans,octa-cis-undecaprenyl diphospho-N-acetyl-alpha-D-muramoyl-L-alanyl-D-glutamyl-meso-2,6-diaminopimeloyl-D-alanyl-D-alanine + UMP [RHEA:28386]
  Cofactors: Mg(2+)
  Location: Cell membrane; Multi-pass membrane protein
  Function: Catalyzes the initial step of the lipid cycle reactions in the biosynthesis of the cell wall peptidoglycan: transfers peptidoglycan precursor phospho-MurNAc-pentapeptide from UDP-MurNAc-pentapeptide onto the lipid carrier undecaprenyl phosphate, yielding undecaprenyl-pyrophosphoryl-MurNAc-pentapeptide, known as lipid I.
  Evidence for the pathway: by sequence model
Member: UDP-N-acetylglucosamine 1-carboxyvinyltransferase 1, gene murA1 (lin2670), UniProt Q927W7, EC 2.5.1.7
  phosphoenolpyruvate + UDP-N-acetyl-alpha-D-glucosamine = UDP-N-acetyl-3-O-(1-carboxyvinyl)-alpha-D-glucosamine + phosphate [RHEA:18681]
  Location: Cytoplasm
  Function: Cell wall formation. Adds enolpyruvyl to UDP-N-acetylglucosamine.
  Evidence for the pathway: by sequence model
Member: UDP-N-acetylglucosamine 1-carboxyvinyltransferase 2, gene murA2 (lin2697), UniProt Q927U1, EC 2.5.1.7
  phosphoenolpyruvate + UDP-N-acetyl-alpha-D-glucosamine = UDP-N-acetyl-3-O-(1-carboxyvinyl)-alpha-D-glucosamine + phosphate [RHEA:18681]
  Location: Cytoplasm
  Evidence for the pathway: by sequence model
Member: UDP-N-acetylenolpyruvoylglucosamine reductase, gene murB (lin1459), UniProt Q92BT5, EC 1.3.1.98
  UDP-N-acetyl-alpha-D-muramate + NADP(+) = UDP-N-acetyl-3-O-(1-carboxyvinyl)-alpha-D-glucosamine + NADPH + H(+) [RHEA:12248]
  Cofactors: FAD
  Location: Cytoplasm
  Function: Cell wall formation.
  Evidence for the pathway: by sequence model
Member: UDP-N-acetylmuramate--L-alanine ligase, gene murC (lin1646), UniProt Q92BA4, EC 6.3.2.8
  UDP-N-acetyl-alpha-D-muramate + L-alanine + ATP = UDP-N-acetyl-alpha-D-muramoyl-L-alanine + ADP + phosphate + H(+) [RHEA:23372]
  Location: Cytoplasm
  Function: Cell wall formation.
  Evidence for the pathway: by sequence model
Member: UDP-N-acetylmuramoylalanine--D-glutamate ligase, gene murD (lin2142), UniProt Q929Y1, EC 6.3.2.9
  UDP-N-acetyl-alpha-D-muramoyl-L-alanine + D-glutamate + ATP = UDP-N-acetyl-alpha-D-muramoyl-L-alanyl-D-glutamate + ADP + phosphate + H(+) [RHEA:16429]
  Location: Cytoplasm
  Function: Cell wall formation. Catalyzes the addition of glutamate to the nucleotide precursor UDP-N-acetylmuramoyl-L-alanine (UMA).
  Evidence for the pathway: by sequence model
Member: UDP-N-acetylmuramoyl-L-alanyl-D-glutamate--2,6-diaminopimelate ligase, gene murE (lin2144), UniProt Q929X9, EC 6.3.2.13
  UDP-N-acetyl-alpha-D-muramoyl-L-alanyl-D-glutamate + meso-2,6-diaminopimelate + ATP = UDP-N-acetyl-alpha-D-muramoyl-L-alanyl-gamma-D-glutamyl-meso-2,6-diaminopimelate + ADP + phosphate + H(+) [RHEA:23676]
  Cofactors: Mg(2+)
  Location: Cytoplasm
  Function: Catalyzes the addition of meso-diaminopimelic acid to the nucleotide precursor UDP-N-acetylmuramoyl-L-alanyl-D-glutamate (UMAG) in the biosynthesis of bacterial cell-wall peptidoglycan.
  Evidence for the pathway: by sequence model
Member: UDP-N-acetylglucosamine--N-acetylmuramyl-(pentapeptide) pyrophosphoryl-undecaprenol N-acetylglucosamine transferase, gene murG (lin2141), UniProt Q929Y2, EC 2.4.1.227
  di-trans,octa-cis-undecaprenyl diphospho-N-acetyl-alpha-D-muramoyl-L-alanyl-D-glutamyl-meso-2,6-diaminopimeloyl-D-alanyl-D-alanine + UDP-N-acetyl-alpha-D-glucosamine = di-trans,octa-cis-undecaprenyl diphospho-[N-acetyl-alpha-D-glucosaminyl-(1->4)]-N-acetyl-alpha-D-muramoyl-L-alanyl-D-glutamyl-meso-2,6-diaminopimeloyl-D-alanyl-D-alanine + UDP + H(+) [RHEA:31227]
  Location: Cell membrane; Peripheral membrane protein; Cytoplasmic side
  Evidence for the pathway: by sequence model
Member: Glutamate racemase, gene murI (lin1200), UniProt Q92CH2, EC 5.1.1.3
  L-glutamate = D-glutamate [RHEA:12813]
  Function: Provides the (R)-glutamate required for cell wall biosynthesis.
  Evidence for the pathway: by sequence model
